Pathway: 7,8-dihydroneopterin triphosphate biosynthesis
Organism: Paraburkholderia phymatum (strain DSM 17167 / CIP 108236 / LMG 21445 / STM815) (Burkholderia phymatum)

Class: Cofactor biosynthesis

Sub-pathway: 7,8-dihydroneopterin triphosphate from GTP
Step 1 of 1: GTP cyclohydrolase FolE2, gene folE2 (Bphy_3947), UniProt B2JP67, EC 3.5.4.16
  GTP + H2O = 7,8-dihydroneopterin 3'-triphosphate + formate + H(+) [RHEA:17473]
  Function: Converts GTP to 7,8-dihydroneopterin triphosphate.
  Evidence for the pathway: by sequence model
